EC 1.3.1.n3: curcumin reductase

Other names: NADPH-dependent curcumin/dihydrocurcumin reductase
Class: Oxidoreductases (EC 1.-.-.-) > Acting on the CH-CH group of donors (EC 1.3.-.-) > With NAD(+) or NADP(+) as acceptor (EC 1.3.1.-)
Reaction catalysed:
- tetrahydrocurcumin + 2 NADP(+) = curcumin + 2 NADPH + 2 H(+)
Rhea reactions: tetrahydrocurcumin + NADP(+) = dihydrocurcumin + NADPH + H(+) (RHEA:34811); tetrahydrocurcumin + 2 NADP(+) = curcumin + 2 NADPH + 2 H(+) (RHEA:34815); dihydrocurcumin + NADP(+) = curcumin + NADPH + H(+) (RHEA:34819)
Comments:
- The enzyme, from the bacterium Escherichia coli is also active with 3-octene-2-one (59.7%), 3-hepten-2-one (28%), and resveratrol (14.8%).

Swiss-Prot proteins (1 in 1 organisms):
- Escherichia coli (strain K12): curA (P76113)
